A compound

## Properties
* Formula: C19H27NO3
* Exact mass: 317.1991
* Mol weight: 317.42

Name of this compound: Tetrabenazine
KEGG compound C11168

## Comment
* Same as: D08575

## Cross-references
* CAS: 58-46-8
* PubChem: 13350
* ChEBI: 64028 9467
* NIKKAJI: J4.592F
